MAGEA9
Organism: Homo sapiens
Identifier: P43362
Protein name: Melanoma-associated antigen 9

Regulation collected from pathway and interaction resources:
1. Signalling regulators without a cited paper, each activates MAGEA9: PAK1 [Wang]
2. Binding partners, no direction known: APPL1 [HINT, IntAct; PMID 33961781, 25416956, 31515488]

Intercellular roles and location: intracellular